# THO complex subunit HPR1
KEGG ortholog K18712
Symbol: HPR1

Functional classification:
KEGG Orthology (KO) > Brite Hierarchies > Protein families: genetic information processing > Messenger RNA biogenesis
Messenger RNA biogenesis > Eukaryotic type > mRNA surveillance and transport factors > Transport factors > TREX complex

Genes in model organisms:
Saccharomyces cerevisiae (budding yeast): HPR1

Cross-references:
GO: 0032947
TC: 3.A.22.1.1

References:
Jimeno S et al. The yeast THO complex and mRNA export factors link RNA metabolism with transcription and genome instability. EMBO J 21:3526-35 (2002) PMID:12093753
